desferrioxamine biosynthetic gene cluster from Streptomyces argillaceus (MIBiG BGC0001453)

Organism: Streptomyces argillaceus (NCBI taxon 41951)
Biosynthetic class: other
Locus: LT989883.1
Annotation: completeness unknown, quality questionable.

Compounds
desferrioxamine: C25H48N6O8, 560.3534 Da; SMILES CC(=O)N(CCCCCNC(=O)CCC(=O)N(CCCCCNC(=O)CCC(=O)N(CCCCCN)O)O)O; bioactivity: antiprotozoal, siderophore; database ids pubchem:2973

Genes, in cluster order
desaE (349 aa, + strand): ABC_transporter_substrate-binding_protein. predicted role: transport
desaF (185 aa, + strand): siderophore-interacting_protein. predicted role: other
desaA (480 aa, + strand): pyridoxal 5-phosfate (PLP)-dependen_lysine_decarboxylase. predicted role: biosynthetic, additional; domain order Aminotran_5
desaB (430 aa, + strand): FAD-dependent monooxygenase. predicted role: biosynthetic, additional
desaC (183 aa, + strand): N-acetyltransferase. predicted role: biosynthetic, additional
desaD (599 aa, + strand): NTP-dependent siderophore synthetase. predicted role: biosynthetic; domains IucA_IucC

References: PMID 29795673